Regulation of Apoptosis

Organism: Homo sapiens
Source: Reactome R-HSA-169911; GO: regulation of apoptotic process (GO:0042981)

A regulated balance between cell survival and apoptosis is essential for normal
development and homeostasis of multicellular organisms (see Matsuzawa, 2001). Defects in control of this balance may contribute to autoimmune disease, neurodegeneration and cancer. Protein ubiquitination and degradation is one of the major mechanisms that regulate apoptotic cell death (reviewed in Yang and Yu 2003).
Evidence (PubMed): 11432772, 12724336

Part of: Apoptosis
Child pathways:
- Regulation of activated PAK-2p34 by proteasome mediated degradation
- Regulation of PAK-2p34 activity by PS-GAP/RHG10

Steps:

(1) OMA1 hydrolyses OPA1
Reaction: H2O [mitochondrial matrix] + OPA1 [mitochondrial inner membrane] -> OPA1(88-194) [mitochondrial inner membrane] + OPA1(195-960) [mitochondrial inner membrane]
Catalyst: OMA1:Zn2+ [mitochondrial inner membrane], metalloendopeptidase activity (EC 3.4.24.-)
Mitochondrial metalloendopeptidase OMA1 (OMA1) is part of the quality control system in the inner membrane of mitochondria. OMA1 controls the cleavage and function of mitochondrial dynamin-like 120 kDa protein (OPA1), a GTPase required for mitochondrial fusion and regulation of apoptosis (Head et al. 2009). OPA1 is suggested to be antiapoptotic and mutations in OPA1 are the most prevalent cause of dominant optic atrophy (DOA), a progressive eye disease which affects retinal ganglion cells in the optic nerve (Yu-Wai-Man et al. 2009).
Where:
  OMA1:Zn2+ = complex of Zn2+, OMA1
Evidence (PubMed): 20038677, 19001017

Participating genes (sub-pathways included) (40): ADRM1, ARHGAP10, OMA1, OPA1, PAK2, PSMA1, PSMA2, PSMA3, PSMA4, PSMA5, PSMA6, PSMA7, PSMB1, PSMB2, PSMB3, PSMB4, PSMB5, PSMB6, PSMB7, PSMC1, PSMC2, PSMC3, PSMC4, PSMC5, PSMC6, PSMD1, PSMD11, PSMD12, PSMD13, PSMD14, PSMD2, PSMD3, PSMD6, PSMD7, PSMD8, RPS27A, SEM1, UBA52, UBB, UBC